HCRTR2: pathway-derived functional interactions
Reactome functional interaction network. Organism: Homo sapiens.

HCRTR2 is acted on by [catalysis, shared input] CYSLTR1, CYSLTR2.
HCRTR2 is functionally linked, without direction, to [same complex, shared input] GNA11, GNA14, GNA15, GNAQ, GNB1, GNG2, HCRT.